CAT: pathway-derived functional interactions
Reactome functional interaction network. Organism: Homo sapiens.

- CAT is acted on by [expression control] EGR1, GATA1, SP1, TAL1, WT1.
- CAT is functionally linked, without direction, to [same complex, shared input] PEX10, PEX12, PEX13, PEX14, PEX2, PEX5.
- CAT is functionally linked, without direction, to [same complex] SOD1, SOD2.
- CAT is functionally linked, without direction, to [same reaction] MAPK3.